# The ATP-driven Rotary Archaellum (ARA) Family (TC 9.B.461)

Transporter Classification Database family. Class 9: Incompletely Characterized Transport Systems; subclass 9.B: Putative transport proteins.

The ATP-driven Rotary Archaellum (ARA) Family Motile archaea swim by means of a molecular machine called the archaellum (Nuno de Sousa Machado et al. 2022). This structure consists of a filament attached to a membrane-embedded motor. The archaellum is found exclusively in members of the archaeal domain, but the core of its motor shares homology with the motor of type IV pili (T4P). Nuno de Sousa Machado et al. 2022 provided an overview of the different components of the archaellum machinery and hypothetical models to explain how rotary motion of the filament is powered by the archaellum motor. The history or archaeal motility studies has been summarized (Jarrell et al. 2021).